Organism: Streptococcus pyogenes serotype M6 (strain ATCC BAA-946 / MGAS10394)

Sub-pathway: (S)-lactate from pyruvate
Step 1 of 1: L-lactate dehydrogenase, gene ldh (M6_Spy0869), UniProt Q5XC59, EC 1.1.1.27
  (S)-lactate + NAD(+) = pyruvate + NADH + H(+) [RHEA:23444]
  Regulation: Allosterically activated by fructose 1,6-bisphosphate (FBP).
  Location: Cytoplasm
  Function: Catalyzes the conversion of lactate to pyruvate.
  Evidence for the pathway: by sequence model

Pathway: pyruvate fermentation to lactate (fermentation) in Streptococcus pyogenes serotype M6 (strain ATCC BAA-946 / MGAS10394).
